DCLRE1B (DNA cross-link repair 1B)
Signalling relations curated in SPIKE. Organism: Homo sapiens.

Upstream: HSPA1A activates (+) DCLRE1B by physical interaction [Anders 2009, PMID 19411856]
Upstream: HSP70 activates (+) DCLRE1B by physical interaction [Anders 2009, PMID 19411856]
Upstream: ATM regulates (effect not stated) DCLRE1B by phosphorylation [Matsuoka 2007, PMID 17525332]
Downstream: DCLRE1B activates (+) the regulation of CHEK1 by ATR, acting on ATR [Anders 2009, PMID 19411856]
Downstream: DCLRE1B activates (+) the regulation of CHEK1 by ATM, acting on ATM [Anders 2009, PMID 19411856]
Downstream: DCLRE1B activates (+) TERF2 by physical interaction [Bae 2008, PMID 18469862]
Downstream: DCLRE1B activates (+) the regulation of the regulation of DSB by ICL by MUS81-EME1 by physical interaction, acting on MUS81 [Bae 2008, PMID 18469862]
Interacts with: MRN (IP) [PMID 18469862]; MUS81-EME1 (IP) [PMID 18469862]; SPAG5 (CHIP) [PMID 19197158]; MRE11 (IP) [PMID 18469862]; TERF2 (IP) [PMID 18468965]; FANCD2 (IP) [PMID 18469862]; MUS81 (IP) [PMID 18469862]; DSB [PMID 18468965]; HSP70 (IP) [PMID 19411856]; PSMD4 (IP) [PMID 16990800]